Left side:
- cholesteryl (9Z-octadecenoate) [cholesteryl oleate] (inside): CHEBI:46898; formula C45H78O2, charge 0; SMILES CCCCCCCC/C=C\CCCCCCCC(=O)O[C@H]1CC[C@@]2(C)C(=CC[C@H]3[C@@H]4CC[C@H]([C@H](C)CCCC(C)C)[C@@]4(C)CC[C@@H]32)C1
Right side:
- cholesteryl (9Z-octadecenoate) [cholesteryl oleate] (outside): CHEBI:46898; formula C45H78O2, charge 0; SMILES CCCCCCCC/C=C\CCCCCCCC(=O)O[C@H]1CC[C@@]2(C)C(=CC[C@H]3[C@@H]4CC[C@H]([C@H](C)CCCC(C)C)[C@@]4(C)CC[C@@H]32)C1
Reaction SMILES (left to right): [H][C@@]12C/C=C3/C[C@@H](OC(=O)CCCCCCC/C=C\CCCCCCCC)CC[C@]3(C)[C@@]1([H])CC[C@@]1(C)[C@@]2([H])CC[C@]1([H])[C@H](C)CCCC(C)C>>[H][C@@]12C/C=C3/C[C@@H](OC(=O)CCCCCCC/C=C\CCCCCCCC)CC[C@]3(C)[C@@]1([H])CC[C@@]1(C)[C@@]2([H])CC[C@]1([H])[C@H](C)CCCC(C)C
Status: approved, transport across a membrane, chemically balanced.

Enzymes curated in Swiss-Prot (6 proteins, 6 organisms):
- Homo sapiens (Human): CETP, Cholesteryl ester transfer protein (P11597; experimental; PMID:24293641)
- Macaca fascicularis (Crab-eating macaque) (Cynomolgus monkey): CETP, Cholesteryl ester transfer protein (P47896; experimental; PMID:24293641)
- Oryctolagus cuniculus (Rabbit): CETP, Cholesteryl ester transfer protein (P22687; experimental; PMID:24293641)
- Cricetulus griseus (Chinese hamster) (Cricetulus barabensis griseus): CETP, Cholesteryl ester transfer protein (G3HIK4; by similarity)
- Gallus gallus (Chicken): CETP, Cholesteryl ester transfer protein (Q3V6R6; by similarity)
- Mesocricetus auratus (Golden hamster): CETP, Cholesteryl ester transfer protein (P25914; by similarity)

Literature: PMID:24293641

These participants make up RHEA:43348: cholesteryl (9Z-octadecenoate)(in) = cholesteryl (9Z-octadecenoate)(out)
Specific form of: a cholesterol ester(in) = a cholesterol ester(out) (RHEA:39007)
